Regulator: DYRK1A
Type: protein
Organism: Homo sapiens
Identifier: Q13627
Protein name: Dual specificity tyrosine-phosphorylation-regulated kinase 1A

Targets:
DYRK1A up-regulates the activity of CDKN1B by phosphorylation at Ser10. PMID 24806449
DYRK1A up-regulates the activity of CREB1 by phosphorylation. PMID 22110360
DYRK1A up-regulates DYRK1A by phosphorylation at Tyr321, Tyr319. PMID 10910078
DYRK1A up-regulates the activity of DYRK1A by phosphorylation at Ser529, Tyr321. PMID 17229891, PMID 11672423
DYRK1A up-regulates GLI1 by phosphorylation. PMID 12138125
DYRK1A up-regulates the activity of GLI1 by phosphorylation at Ser408. PMID 28735864
DYRK1A up-regulates the quantity of GRIN2A by phosphorylation at Ser1048. PMID 25368549
DYRK1A up-regulates the quantity of IRS1 by phosphorylation at Ser616, Ser312. PMID 31723029
DYRK1A up-regulates the activity of LIN52 by phosphorylation at Ser28. PMID 21498570
DYRK1A up-regulates the activity of MAP1A by phosphorylation. PMID 22514676
DYRK1A up-regulates the activity of MAP3K5 by phosphorylation. PMID 22110360
DYRK1A up-regulates the quantity of MCL1 by phosphorylation at Thr163, Ser159. PMID 32587776
DYRK1A up-regulates the activity of NFATC1 by phosphorylation at Ser409, Ser278, Ser403, Ser261. PMID 28235034
DYRK1A stabilizes PLK2 by phosphorylation at Ser358. PMID 37387444
DYRK1A up-regulates RCAN1 by phosphorylation at Ser167. PMID 16126726, PMID 12809556
DYRK1A up-regulates the activity of SIRT1 by phosphorylation at Thr530. PMID 20167603
DYRK1A up-regulates the activity of SIRT2 by phosphorylation. PMID 22876196
DYRK1A up-regulates SNCA by phosphorylation at Ser87. PMID 16959772
DYRK1A up-regulates the activity of SRSF6 by phosphorylation. PMID 27049307
DYRK1A up-regulates the activity of STAT3 by phosphorylation at Ser727. PMID 31454149
DYRK1A up-regulates the activity of TOMM70 by phosphorylation at Ser91. PMID 34257281
DYRK1A up-regulates TP53 by phosphorylation at Ser15. PMID 20696760
DYRK1A down-regulates AMPH by phosphorylation at Thr310, Ser285, Ser262, Ser295, Ser272, Ser276. PMID 15262992, PMID 16733250
DYRK1A down-regulates the activity of AMPH by phosphorylation at Ser293. PMID 16733250
DYRK1A down-regulates the activity of CASP9 by phosphorylation at Thr125. PMID 19016842
DYRK1A down-regulates CCND1 by phosphorylation at Thr286. PMID 24119401
DYRK1A down-regulates DNM1 by phosphorylation at Ser857, Ser795. PMID 15287745
DYRK1A down-regulates the activity of FOXO (protein family) by phosphorylation at Ser330, Ser329. PMID 19188143, PMID 11311120
DYRK1A down-regulates FOXO (protein family) by phosphorylation at Ser330. PMID 19188143
DYRK1A down-regulates the activity of FOXO1 by phosphorylation at Ser329. PMID 11311120
DYRK1A down-regulates FOXO1 by phosphorylation. PMID 19188143
DYRK1A down-regulates the activity of FOXO3 by phosphorylation at Ser330. PMID 19188143
DYRK1A down-regulates FOXO3 by phosphorylation at Ser330. PMID 19188143
DYRK1A down-regulates FOXO4 by phosphorylation. PMID 19188143
DYRK1A down-regulates FOXO6 by phosphorylation. PMID 19188143
DYRK1A down-regulates the activity of GYS1 by phosphorylation at Ser641. PMID 14593110
DYRK1A down-regulates MAPT by phosphorylation at Ser519, Thr529, Ser721. PMID 21215781
DYRK1A down-regulates the activity of MEF2D by phosphorylation at Ser251. PMID 34109727
DYRK1A down-regulates the quantity of MYC by phosphorylation at Ser62. PMID 24901999
DYRK1A down-regulates NOTCH (protein family) by phosphorylation. PMID 19383720
DYRK1A down-regulates NOTCH1 by phosphorylation. PMID 19383720
DYRK1A down-regulates SPRY2 by phosphorylation at Thr75. PMID 18678649
DYRK1A down-regulates the activity of SRSF2 by phosphorylation. PMID 21470964
DYRK1A acts, with unknown effect, on CCNL2 by phosphorylation at Ser338, Ser369, Ser330. PMID 14623875
DYRK1A acts, with unknown effect, on SF3B1 by phosphorylation at Thr434. PMID 16512921
DYRK1A acts, with unknown effect, on SRSF1 by phosphorylation at Ser238. PMID 18658135